CFHR1: pathway-derived functional interactions
Reactome functional interaction network. Organism: Homo sapiens.

CFHR1 is functionally linked, without direction, to [same complex, shared input] C3.